KDR regulon
Arabidopsis thaliana, ATRM (Arabidopsis Transcriptional Regulatory Map)

Regulator gene: AT1G26945, basic helix-loop-helix (bHLH) DNA-binding superfamily protein

Repressed targets (1):
- HFR1 (AT1G02340), basic helix-loop-helix (bHLH) DNA-binding superfamily protein: PMID 20009022, 16786307
